Organism: Homo sapiens

Regulation collected from pathway and interaction resources:
Binding partners, no direction known: KRTAP12-3 [HuRI, IntAct; PMID 32296183]; LCE2B [HuRI, IntAct; PMID 32296183]

Intercellular roles and location: intracellular

Target: LCE1F
Identifier: Q5T754
Protein name: Late cornified envelope protein 1F